Cdc42-dependent MAPK pathways in yeast
Actin Cytoskeleton Regulation by the Yeast NADPH Oxidase Yno1p Impacts Processes Controlled by MAPK Pathways. Manuela Weber, et al. Antioxidants (Basel). 2021 Feb;10(2):322. PMC7926930, F1

Cdc42-dependent MAPK pathways in yeast. Three yeast MAPK pathways share components, yet induce different responses to different stimuli. Pathway components common to multiple pathways are shown in black. Pathway-specific proteins are colored (red letters: hyperosmolarity glycerol response (HOG) pathway; blue letters: pheromone response; green letters: filamentous growth). Not all components are shown.
